MNXR200212: reaction in the MetaNetX namespace

Reaction: UDP (MNXM1102128) + cucurbitacin E 2-O-beta-D-glucopyranoside (MNXM1363498) + H(+) (MNXM1) = UDP-alpha-D-glucose (MNXM1364019) + cucurbitacin E (MNXM1370991)
Mass and charge balanced.
EC numbers: 2.4.1

The same reaction in each source database:
- MetaCyc RXN-23695: UDP-alpha-D-glucose + cucurbitacin E => cucurbitacin E  2-O-beta-D-glucopyranoside + UDP + H+
